Pathway figure: Summary of Gene Ontology Analysis and Pathway analysis on genes that are associated with ex vivo VP16 response, ranked according to adjusted p-values
Paper: Harnessing Gene Expression Profiles for the Identification of Ex Vivo Drug Response Genes in Pediatric Acute Myeloid Leukemia. David G.J. Cucchi, et al. Cancers (Basel). 2020 May;12(5):1247. PMC7281398, F5
Candidate Homo sapiens genes, from OCR of the figure and alias matching: CKAP2, UNG, HMMR, ANLN, GMNN, TIPIN, HLTF, POLE, CENPA, ZWINT, RMI2, MTFR2, FANCG, PAK2, BYSL, PCNA

Caption: Summary of Gene Ontology Analysis and Pathway analysis on genes that are associated with ex vivo VP16 response, ranked according to adjusted p-values. (A) Biological processes and (B) molecular functions linked to genes associated with response towards VP16. Pathway terms from (C) KEGG and (D) REACTOME with significantly enriched genes that are associated with VP16 response. An interaction network visualization on the right depicts the gene–gene interactions for selected processes, pathways, or functions, indicated with dotted lines. Blue indicates a negative correlation and orange–red indicates a positive correlation with drug resistance.
